Pathway: Motor proteins - Homo sapiens (human)
KEGG pathway hsa04814
Organism: Homo sapiens (human) (Eukaryotes > Animals > Mammals > Primates)
Class: Cellular Processes > Cell motility

Genes
KIF20A (10112): kinesin family member 20A [K10402]
ACTR1B (10120): actin related protein 1B [K16575]
ACTR1A (10121): actin related protein 1A [K16575]
DNAL4 (10126): dynein axonemal light chain 4 [K10412]
TUBA1B (10376): tubulin alpha 1b [K07374]
TUBB3 (10381): tubulin beta 3 class III [K07375]
TUBB4A (10382): tubulin beta 4A class IVa [K07375]
TUBB4B (10383): tubulin beta 4B class IVb [K07375]
MYL12B (103910): myosin light chain 12B [K12757]
MYL9 (10398): myosin light chain 9 [K12755]
DCTN2 (10540): dynactin subunit 2 [K10424]
CENPE (1062): centromere protein E [K11498]
MYL12A (10627): myosin light chain 12A [K12757]
DCTN6 (10671): dynactin subunit 6 [K10428]
KIF1C (10749): kinesin family member 1C [K10392]
KIF2C (11004): kinesin family member 2C [K10393]
KIF3A (11127): kinesin family member 3A [K10394]
DCTN3 (11258): dynactin subunit 3 [K10425]
TUBA3E (112714): tubulin alpha 3e [K07374]
KIF12 (113220): kinesin family member 12 [K10399]
TUBA3D (113457): tubulin alpha 3d [K07374]
KIF19 (124602): kinesin family member 19 [K26157]
DNAI3 (126820): dynein axonemal intermediate chain 3 [K24722]
DNAH14 (127602): dynein axonemal heavy chain 14 [K10408]
MYL6B (140465): myosin light chain 6B [K12751]
MYO3B (140469): myosin IIIB [K08834; EC 2.7.11.1]
DYNLL2 (140735): dynein light chain LC8-type 2 [K10418]
BICDL2 (146439): BICD family like cargo adaptor 2 [K16756]
DNAH2 (146754): dynein axonemal heavy chain 2 [K10408]
KIF18B (146909): kinesin family member 18B [K26156]
KLC3 (147700): kinesin light chain 3 [K10407]
DCTN1 (1639): dynactin subunit 1 [K04648]
DNAH5 (1767): dynein axonemal heavy chain 5 [K10408]
DNAH6 (1768): dynein axonemal heavy chain 6 [K10408]
DNAH8 (1769): dynein axonemal heavy chain 8 [K10408]
DNAH9 (1770): dynein axonemal heavy chain 9 [K10408]
DYNC1H1 (1778): dynein cytoplasmic 1 heavy chain 1 [K10413]
DYNC1I1 (1780): dynein cytoplasmic 1 intermediate chain 1 [K10415]
DYNC1I2 (1781): dynein cytoplasmic 1 intermediate chain 2 [K10415]
DYNC1LI2 (1783): dynein cytoplasmic 1 light intermediate chain 2 [K10416]
DNAH10 (196385): dynein axonemal heavy chain 10 [K10408]
DYNLT5 (200132): dynein light chain Tctex-type family member 5 [K25421]
DNAH12 (201625): dynein axonemal heavy chain 12 [K10408]
TUBB (203068): tubulin beta class I [K07375]
KIF6 (221458): kinesin family member 6 [K10397]
KIFAP3 (22920): kinesin associated protein 3 [K25388]
MYH15 (22989): myosin heavy chain 15 [K10352, K24220]
MYO16 (23026): myosin XVI [K17481]
KIF21B (23046): kinesin family member 21B [K24185]
KIF1B (23095): kinesin family member 1B [K10392]
KIF13B (23303): kinesin family member 13B [K17914]
KIF4A (24137): kinesin family member 4A [K10395]
DNAH1 (25981): dynein axonemal heavy chain 1 [K10408]
TUBB8B (260334): tubulin beta 8B [K07375]
KIF26A (26153): kinesin family member 26A [K10404]
DNAI1 (27019): dynein axonemal intermediate chain 1 [K10409]
TUBG2 (27175): tubulin gamma 2 [K10389]
MYO1H (283446): myosin IH [K10356]
KIF4B (285643): kinesin family member 4B [K10395]
MYL11 (29895): myosin light chain 11 [K12758]
DYNLT4 (343521): dynein light chain Tctex-type 4 [K25420]
KIF24 (347240): kinesin family member 24 [K10393]
TUBB8 (347688): tubulin beta 8 class VIII [K07375]
TUBB2B (347733): tubulin beta 2B class IIb [K07375]
KIF7 (374654): kinesin family member 7 [K18806]
KIF2A (3796): kinesin family member 2A [K10393]
KIF3C (3797): kinesin family member 3C [K20197]
KIF5A (3798): kinesin family member 5A [K10396; EC 5.6.1.3]
KIF5B (3799): kinesin family member 5B [K10396; EC 5.6.1.3]
KIF5C (3800): kinesin family member 5C [K10396; EC 5.6.1.3]
KIFC3 (3801): kinesin family member C3 [K10406]
KLC1 (3831): kinesin light chain 1 [K10407]
KIF11 (3832): kinesin family member 11 [K10398]
KIFC1 (3833): kinesin family member C1 [K10405; EC 5.6.1.4]
KIF25 (3834): kinesin family member 25 [K18627]
KIF22 (3835): kinesin family member 22 [K10403]
MYO18A (399687): myosin XVIIIA [K10362]
MYO1B (4430): myosin IB [K10356]
MYO1F (4542): myosin IF [K10356]
MYH1 (4619): myosin heavy chain 1 [K10352, K24220]
MYH2 (4620): myosin heavy chain 2 [K10352, K24220]
MYH3 (4621): myosin heavy chain 3 [K10352, K24220]
MYH4 (4622): myosin heavy chain 4 [K10352, K24220]
MYH6 (4624): myosin heavy chain 6 [K10352, K17751]
MYH7 (4625): myosin heavy chain 7 [K10352, K17751]
MYH8 (4626): myosin heavy chain 8 [K10352, K24220]
MYH9 (4627): myosin heavy chain 9 [K10352]
MYH10 (4628): myosin heavy chain 10 [K10352]
MYH11 (4629): myosin heavy chain 11 [K10352]
MYL1 (4632): myosin light chain 1 [K05738]
MYL2 (4633): myosin light chain 2 [K10351]
MYL3 (4634): myosin light chain 3 [K12749]
MYL4 (4635): myosin light chain 4 [K12750]
MYL5 (4636): myosin light chain 5 [K12753]
MYL6 (4637): myosin light chain 6 [K12751]
MYO1A (4640): myosin IA [K10356]
MYO1C (4641): myosin IC [K10356]
MYO1D (4642): myosin ID [K10356]
MYO1E (4643): myosin IE [K10356]
MYO5A (4644): myosin VA [K10357]
MYO5B (4645): myosin VB [K10357]
MYO6 (4646): myosin VI [K10358]
MYO7A (4647): myosin VIIA [K10359]
MYO7B (4648): myosin VIIB [K21868]
MYO9A (4649): myosin IXA [K10360]
MYO9B (4650): myosin IXB [K10360]
MYO10 (4651): myosin X [K12559]
DYNC1LI1 (51143): dynein cytoplasmic 1 light intermediate chain 1 [K10416]
DCTN4 (51164): dynactin subunit 4 [K10426]
MYO15A (51168): myosin XVA [K10361]
TUBD1 (51174): tubulin delta 1 [K10390]
TUBE1 (51175): tubulin epsilon 1 [K10391]
DYNC2LI1 (51626): dynein cytoplasmic 2 light intermediate chain 1 [K10417]
TUBA8 (51807): tubulin alpha 8 [K07374]
MYO3A (53904): myosin IIIA [K08834; EC 2.7.11.1]
KIF1A (547): kinesin family member 1A [K10392]
KIF26B (55083): kinesin family member 26B [K10404]
DNAH3 (55567): dynein axonemal heavy chain 3 [K10408]
KIF27 (55582): kinesin family member 27 [K24186]
KIF21A (55605): kinesin family member 21A [K24185]
KIF16B (55614): kinesin family member 16B [K17916]
ACTR10 (55860): actin related protein 10 [K16576]
MYO5C (55930): myosin VC [K10357]
DNAH7 (56171): dynein axonemal heavy chain 7 [K10408]
KIF15 (56992): kinesin family member 15 [K10400]
STARD9 (57519): StAR related lipid transfer domain containing 9 [K16491]
KIF17 (57576): kinesin family member 17 [K20198]
MYH7B (57644): myosin heavy chain 7B [K10352, K24220]
ACTA1 (58): actin alpha 1, skeletal muscle [K10354]
MYL7 (58498): myosin light chain 7 [K12754]
ACTA2 (59): actin alpha 2, smooth muscle [K12313]
ACTB (60): actin beta [K05692]
KIF13A (63971): kinesin family member 13A [K17914]
MYO1G (64005): myosin IG [K10356]
KIF9 (64147): kinesin family member 9 [K10397]
DNAI2 (64446): dynein axonemal intermediate chain 2 [K11143]
KLC2 (64837): kinesin light chain 2 [K10407]
DYNLT3 (6990): dynein light chain Tctex-type 3 [K10420]
DYNLT2 (6991): dynein light chain Tctex-type 2 [K25419]
DYNLT1 (6993): dynein light chain Tctex-type 1 [K10420]
ACTC1 (70): actin alpha cardiac muscle 1 [K12314]
ACTG1 (71): actin gamma 1 [K05692]
TNNC2 (7125): troponin C2, fast skeletal type [K12042]
TNNC1 (7134): troponin C1, slow skeletal and cardiac type [K05865]
TNNI1 (7135): troponin I1, slow skeletal type [K10371]
TNNI2 (7136): troponin I2, fast skeletal type [K12043]
TNNI3 (7137): troponin I3, cardiac type [K12044]
TNNT1 (7138): troponin T1, slow skeletal type [K10372]
TNNT2 (7139): troponin T2, cardiac type [K12045]
TNNT3 (7140): troponin T3, fast skeletal type [K12046]
TPM1 (7168): tropomyosin 1 [K10373]
TPM2 (7169): tropomyosin 2 [K10374]
TPM3 (7170): tropomyosin 3 [K09290]
TPM4 (7171): tropomyosin 4 [K10375]
ACTG2 (72): actin gamma 2, smooth muscle [K12315]
TUBA4A (7277): tubulin alpha 4a [K07374]
TUBA3C (7278): tubulin alpha 3c [K07374]
TUBB2A (7280): tubulin beta 2A class IIa [K07375]
TUBG1 (7283): tubulin gamma 1 [K10389]
DNALI1 (7802): dynein axonemal light intermediate chain 1 [K10410]
TUBA1A (7846): tubulin alpha 1a [K07374]
DYNC2H1 (79659): dynein cytoplasmic 2 heavy chain 1 [K10414]
MYH14 (79784): myosin heavy chain 14 [K10352]
DNAI4 (79819): dynein axonemal intermediate chain 4 [K24723]
TUBAL3 (79861): tubulin alpha like 3 [K07374]
MYO15B (80022): myosin XVB [K10361]
TUBA4B (80086): tubulin alpha 4b [K07374]
MYO19 (80179): myosin XIX [K25838]
TUBB1 (81027): tubulin beta 1 class VI [K07375]
KIF18A (81930): kinesin family member 18A [K10401]
CAPZA1 (829): capping actin protein of muscle Z-line subunit alpha 1 [K10364]
CAPZA2 (830): capping actin protein of muscle Z-line subunit alpha 2 [K10364]
CAPZB (832): capping actin protein of muscle Z-line subunit beta [K10365]
DNAL1 (83544): dynein axonemal light chain 1 [K10411]
DYNLRB2 (83657): dynein light chain roadblock-type 2 [K10419]
DYNLRB1 (83658): dynein light chain roadblock-type 1 [K10419]
HOOK3 (84376): hook microtubule tethering protein 3 [K16536]
DCTN5 (84516): dynactin subunit 5 [K10427]
TUBB6 (84617): tubulin beta 6 class V [K07375]
KIF2B (84643): kinesin family member 2B [K10393]
MYO18B (84700): myosin XVIIIB [K10362]
TUBA1C (84790): tubulin alpha 1c [K07374]
DNAH17 (8632): dynein axonemal heavy chain 17 [K10408]
DYNLL1 (8655): dynein light chain LC8-type 1 [K10418]
DNAH11 (8701): dynein axonemal heavy chain 11 [K10408]
MYH13 (8735): myosin heavy chain 13 [K10352, K24220]
KLC4 (89953): kinesin light chain 4 [K10407]
KIFC2 (90990): kinesin family member C2 [K10406]
BICDL1 (92558): BICD family like cargo adaptor 1 [K16756]
MYL10 (93408): myosin light chain 10 [K12756]
CAPZA3 (93661): capping actin protein of muscle Z-line subunit alpha 3 [K10364]
KIF3B (9371): kinesin family member 3B [K20196]
KIF23 (9493): kinesin family member 23 [K17387]
KIF20B (9585): kinesin family member 20B [K10402]
KIF14 (9928): kinesin family member 14 [K17915]

Drugs
Nelutroctiv (USAN/INN); Sevasemten (USAN/INN); Delocamten (USAN)

References
Hirokawa N et al. Molecular motors in neurons: transport mechanisms and roles in brain function, development, and disease. Neuron 68:610-38 (2010) doi:10.1016/j.neuron.2010.09.039
Schmidt H et al. Structure of human cytoplasmic dynein-2 primed for its power stroke. Nature 518:435-438 (2015) PMID:25470043 [PDB:4RH7]
Kon T et al. The 2.8 A crystal structure of the dynein motor domain. Nature 484:345-50 (2012) PMID:22398446 [PDB:3VKG 3VKH]
Redwine WB et al. Structural basis for microtubule binding and release by dynein. Science 337:1532-1536 (2012) PMID:22997337 [PDB:3J1T 3J1U]
Gibbs KL et al. Regulation of Axonal Transport by Protein Kinases. Trends Biochem Sci 40:597-610 (2015) doi:10.1016/j.tibs.2015.08.003
Zhang K et al. Cryo-EM Reveals How Human Cytoplasmic Dynein Is Auto-inhibited and Activated. Cell 169:1303-1314.e18 (2017) PMID:28602352 [PDB:5NUG 5NVS 5NVU 5NW4]
Urnavicius L et al. The structure of the dynactin complex and its interaction with dynein. Science 347:1441-1446 (2015) PMID:25814576 [PDB:5ADX 5AFR 5AFU]
Urnavicius L et al. Cryo-EM shows how dynactin recruits two dyneins for faster movement. Nature 554:202-206 (2018) PMID:29420470 [PDB:5OWO 6F1T 6F1U 6F1V 6F1Y 6F1Z 6F38 6F3A]
Reck-Peterson SL et al. The cytoplasmic dynein transport machinery and its many cargoes. Nat Rev Mol Cell Biol 19:382-398 (2018) doi:10.1038/s41580-018-0004-3
Asenjo AB et al. Structural model for tubulin recognition and deformation by kinesin-13 microtubule depolymerases. Cell Rep 3:759-68 (2013) PMID:23434508 [PDB:3J2U]
Houdusse A et al. Atomic structure of scallop myosin subfragment S1 complexed with MgADP: a novel conformation of the myosin head. Cell 97:459-70 (1999) PMID:10338210 [PDB:1B7T]
Kozielski F et al. The crystal structure of dimeric kinesin and implications for microtubule-dependent motility. Cell 91:985-94 (1997) PMID:9428521 [PDB:3KIN]
Rayment I et al. Three-dimensional structure of myosin subfragment-1: a molecular motor. Science 261:50-8 (1993) PMID:8316857 [PDB:2MYS]
Parker D et al. Coarse-Grained Structural Modeling of Molecular Motors Using Multibody Dynamics. Cell Mol Bioeng 2:366-374 (2009) doi:10.1007/s12195-009-0084-4
Dominguez R and Holmes KC. Actin structure and function. Annu Rev Biophys 40:169-86 (2011) doi:10.1146/annurev-biophys-042910-155359
Yamada Y et al. Cardiac muscle thin filament structures reveal calcium regulatory mechanism. Nat Commun 11:153 (2020) PMID:31919429 [PDB:6KN7 6KN8]
Kruppa AJ and Buss F. Motor proteins at the mitochondria-cytoskeleton interface. J Cell Sci 134:239092 (2021) doi:10.1242/jcs.226084
